MNXR195270: indoleamine 2,3-dioxygenase

Reaction: cyanide (MNXM1107738) + Indoleamine 2,3-dioxygenase (MNXM1137497) + Fe(3+) (MNXM1370984) + heme b (MNXM249) = Enzyme-ferric Fe(III) heme-Cyanide complex (MNXM1137545)
Not balanced or not checked.
Compounds:
- cyanide (MNXM1107738; chebi:17514), CN, charge -1, SMILES [C-]#N
- Indoleamine 2,3-dioxygenase (MNXM1137497; sabiorkM:32238)
- Fe(3+) (MNXM1370984; chebi:29034), Fe, charge 3, SMILES [Fe+3]
- heme b (MNXM249; chebi:60344), C34H30FeN4O4, charge -2, SMILES C=CC1=C(C)C2=CC3=C(C=C)C(C)=C4C=C5C(C)=C(CCC(=O)[O-])C6=[N+]5[Fe-2]5(N7C(=CC1=[N+]25)C(C)=C(CCC(=O)[O-])C7=C6)N43
- Enzyme-ferric Fe(III) heme-Cyanide complex (MNXM1137545; sabiorkM:32384)
EC numbers: 1.13.11.52 (indoleamine 2,3-dioxygenase)

The same reaction in each source database:
- SABIO-RK 15907: Fe3+ + Cyanide + Heme + Indoleamine 2,3-dioxygenase = Enzyme-ferric Fe(III) heme-Cyanide complex
